Hypothesized therapeutic role of blocking IL6 pathway in Sarcoidosis
Tocilizumab in sarcoidosis patients failing steroid sparing therapies and anti-TNF agents. Michelle Sharp, et al. Respir Med X. 2019;1:100004. PMC6559733, F1

Hypothesized therapeutic role of blocking IL6 pathway in Sarcoidosis. Innate response to microbial infection induces IL6 by macrophages and dendritic cells leading to 1. Activation of the acute phase response with induction of serum amyloid A (SAA) that aggregates within granulomas and stimulates local T cell immunity; 2. induction of mTOR with metabolic changes and promoting epithelioid cell differentiation; 3. promotion of Th17 cell differentiation; 4. inhibition of regulatory T cell differentiation enhancing local Th1/ Th17/Th17.1 immunity. Blocking IL6 receptor with tocilizumab would potentially inhibit these responses.

Possible Homo sapiens genes, matched automatically to the figure's text: IL6, MTOR, IFNG
